The SUMOylation pathway
Roles of Ubiquitination and SUMOylation on Prostate Cancer: Mechanisms and Clinical Implications. Zhenbang Chen, et al. Int J Mol Sci. 2015 Mar;16(3):4560-4580. PMC4394435, F2

The SUMOylation pathway. The SUMO protein moiety is activated by SUMO-activating enzyme E1 (such as SAE1, SAE2) through the cysteine (Cys) residue of E1. SUMO at E1 is transferred to the Cys residue of SUMO-conjugating enzyme E2 (such as UBC9). SUMO linked to UBC9 is catalytically transferred to the lysine (Lys) residue of a substrate protein by a SUMO E3 ligase (such as PIAS, RANBP2, hPC2). Proteins modified with SUMOylation can play a critical role in oncogenic activity, protein–protein interactions, protein stability, or the regulation of transcriptional activities.

Possible Homo sapiens genes, matched automatically to the figure's text: CS, SAE1, RANBP2
